IMP21 (SGD:S000001416)
GO-CAM causal activity model. Organism: Saccharomyces cerevisiae S288C.

Annotated activities:
- IMP21 acts in regulation of transcription by RNA polymerase II [PMID 7496532]
- IMP21 has transcription coactivator activity [PMID 8628275]
Other statements:
- IMP21 (located in cytoplasm) [PMID 14562095]